Reaction: O2 + 2-Oxoglutarate + Gibberellin A4 <-> CO2 + Succinate + Gibberellin A34 (SABIO-RK)